Reaction catalysed:
- Hydrolysis of terminal, non-reducing alpha-D-mannose residues in alpha-D-mannosides
Cofactors recorded on its proteins: Zn(2+) (24), Co(2+) (7), Ca(2+) (1)
Pathways recorded on its proteins:
- Protein modification; protein glycosylation (1)

Swiss-Prot proteins (28 in 15 organisms):
- Arabidopsis thaliana (Mouse-ear cress): At3g26720 (P94078), At5g13980 (Q8LPJ3), At5g66150 (Q9FKW9)
- Bos taurus (Bovine): MAN2B1 (Q29451)
- Canavalia ensiformis (Jack bean) (Dolichos ensiformis): C0HJB3
- Cavia porcellus (Guinea pig): MAN2B1 (Q8VHC8)
- Dictyostelium discoideum (Social amoeba): manA (P34098), manB (Q54YF7), manC (Q55ER0), manD (Q54YC4), manE (Q1ZXI8), manF (Q54KN4), manG (Q54K67)
- Felis catus (Cat) (Felis silvestris catus): MAN2B1 (O46432)
- Homo sapiens (Human): MAN2B1 (O00754), MAN2B2 (Q9Y2E5), MAN2C1 (Q9NTJ4)
- Lablab purpureus (Hyacinth bean) (Dolichos lablab): C0HJW7
- Macaca fascicularis (Crab-eating macaque) (Cynomolgus monkey): MAN2B1 (Q60HE9)
- Mus musculus (Mouse): Man2b1 (O09159), Man2b2 (O54782), Man2c1 (Q91W89)
- Pongo abelii (Sumatran orangutan) (Pongo pygmaeus abelii): MAN2B2 (Q5RDJ3)
- Rattus norvegicus (Rat): Man2c1 (P21139)
- Saccharomyces cerevisiae (strain ATCC 204508 / S288c) (Baker's yeast): AMS1 (P22855), MNL1 (P38888)
- Schizosaccharomyces pombe (strain 972 / ATCC 24843) (Fission yeast): ams1 (Q9UT61)
- Sus scrofa (Pig): MAN2B2 (Q28949)

This is EC 3.2.1.24, alpha-mannosidase.
Class: Hydrolases (EC 3.-.-.-) > Glycosylases (EC 3.2.-.-) > Glycosidases, i.e. enzymes hydrolyzing O- and S-glycosyl compounds (EC 3.2.1.-)
Comments:
- Also hydrolyzes alpha-D-lyxosides and heptopyranosides with the same configuration at C-2, C-3 and C-4 as mannose.
